Pathway figure: Schematic depiction of proposal mechanism by which AF confers anticancer actions in TamR breast cancer cells
Paper: AhR ligand Aminoflavone suppresses α6-integrin-Src-Akt signaling to attenuate tamoxifen resistance in breast cancer cells. Petreena S. Campbell, et al. J Cell Physiol. 2018 Jan;234(1):108-121. PMC6202151, F7
Candidate Homo sapiens genes, from OCR of the figure and alias matching: ITGA6, ITGB4, SRC, BAX

Caption: Ligands such as laminin bind to the α6/β4 integrin heterodimer to stimulate FAK/Src activation. This activation in turn stimulates cell-survival pathways such as the PI3K/Akt pathway, which increases cell proliferation and inhibits cell death to promote Tamoxifen resistance. On the contrary, AF inhibits α6-integrin/Src/Akt signaling to overcome resistance.
